Organism: Mus musculus
Source: CORUM 5.0

Subunits:
1. Axin1
2. Ctnnb1
3. Lrp5

Complex: Axin1-Ctnnb1-Lrp5 complex